Pathway: dTMP biosynthesis via salvage pathway
Organism: Aliivibrio fischeri (strain MJ11) (Vibrio fischeri)

Class: Pyrimidine metabolism

Sub-pathway: dTMP from thymine
Step 1 of 2: Thymidine phosphorylase, gene deoA (VFMJ11_0507), UniProt B5FA99, EC 2.4.2.4
  thymidine + phosphate = 2-deoxy-alpha-D-ribose 1-phosphate + thymine [RHEA:16037]
  Evidence for the pathway: by sequence model
